# MARCHF5
Type: protein
Organism: Homo sapiens
Identifier: Q9NX47
Protein name: E3 ubiquitin-protein ligase MARCHF5

Targets:
- MARCHF5 destabilizes DNM1L by polyubiquitination. PMID 16874301
- MARCHF5 destabilizes FIS1 by polyubiquitination. PMID 16874301
- MARCHF5 destabilizes MARCHF5 by polyubiquitination. PMID 16874301
- MARCHF5 up-regulates the activity of MFN2 by ubiquitination. PMID 23727017
- MARCHF5 down-regulates the activity of ERN1 by ubiquitination at Lys481. PMID 31368599
- MARCHF5 destabilizes FIS1 by ubiquitination. PMID 16874301
- MARCHF5 destabilizes MCL1 by ubiquitination. PMID 32015503
- MARCHF5 destabilizes MFN1 by ubiquitination. PMID 20103533, PMID 23253261
- MARCHF5 down-regulates the quantity of PMAIP1 by ubiquitination. PMID 32015503
- MARCHF5 destabilizes PRKN by ubiquitination at Lys220. PMID 33565245
- MARCHF5 down-regulates the quantity of SOD1 by ubiquitination. PMID 19741096
- MARCHF5 destabilizes SOD1 by ubiquitination. PMID 19741096